Curated chemical-gene interactions, Comparative Toxicogenomics Database
Organism: Homo sapiens

The compound affects the localization of protein:
- AIFM1, EGFR, ERBB2 (PMID 20056314)

The compound results in decreased phosphorylation of protein:
- AKT1, MAPK1, MAPK3 (PMID 20056314)

Interactions in context:
- the compound inhibits the reaction [EGF protein affects the phosphorylation of AKT1 protein] (PMID 20056314)
- the compound inhibits the reaction [NRG1 protein affects the phosphorylation of AKT1 protein] (PMID 20056314)
- the compound inhibits the reaction [TNF protein results in increased expression of BIRC2 protein] (PMID 18841906)
- the compound inhibits the reaction [TNF protein results in increased expression of BIRC3 protein] (PMID 18841906)
- the compound inhibits the reaction [EGF protein affects the phosphorylation of EGFR protein] (PMID 20056314)
- the compound inhibits the reaction [EGF protein affects the phosphorylation of ERBB2 protein] (PMID 20056314)
- the compound inhibits the reaction [EGF protein affects the phosphorylation of MAPK1 protein] (PMID 20056314)
- the compound inhibits the reaction [EGF protein affects the phosphorylation of MAPK3 protein] (PMID 20056314)
- Chloroquine inhibits the reaction [the compound results in increased degradation of EGFR protein] (PMID 20056314)
- the compound results in increased degradation of and results in decreased phosphorylation of EGFR protein (PMID 20056314)
- Chloroquine inhibits the reaction [the compound results in increased degradation of ERBB2 protein] (PMID 20056314)
- the compound inhibits the reaction [NRG1 protein affects the phosphorylation of ERBB2 protein] (PMID 20056314)
- the compound results in increased degradation of and results in decreased phosphorylation of ERBB2 protein (PMID 20056314)
- the compound inhibits the reaction [NRG1 protein affects the phosphorylation of ERBB3 protein] (PMID 20056314)
- the compound results in increased degradation of and results in decreased phosphorylation of ERBB3 protein (PMID 20056314)
- the compound inhibits the reaction [NRG1 protein affects the phosphorylation of MAPK1 protein] (PMID 20056314)
- the compound inhibits the reaction [NRG1 protein affects the phosphorylation of MAPK3 protein] (PMID 20056314)
- the compound inhibits the reaction [TNF protein results in increased expression of MMP9 protein] (PMID 18841906)
- the compound inhibits the reaction [TNF protein results in increased expression of NOS2 protein] (PMID 18841906)
- the compound inhibits the reaction [TNF protein results in increased expression of PTGS2 protein] (PMID 18841906)

Effects on cell and tissue processes:
- the compound results in increased apoptotic process, in HT29 Cells (PMID 20056314)
- the compound results in decreased cellular metabolic process, in HT29 Cells (PMID 20056314)
- the compound results in decreased cellular metabolic process, in HCT116 Cells (PMID 20056314)
- the compound results in decreased cellular metabolic process, in Colon, Cell Line, Tumor (PMID 20056314)
- the compound affects protein import into nucleus, in HT29 Cells (PMID 20056314)
- [the compound affects protein import into nucleus] which results in increased import of AIFM1 protein, in HT29 Cells (PMID 20056314)

Compound: tephrosin (MeSH C480848)
